Organism: Lactobacillus gasseri (strain ATCC 33323 / DSM 20243 / BCRC 14619 / CIP 102991 / JCM 1131 / KCTC 3163 / NCIMB 11718 / NCTC 13722 / AM63)

Member: Glucose-6-phosphate isomerase, gene pgi (LGAS_1256), UniProt Q042K0, EC 5.3.1.9
  alpha-D-glucose 6-phosphate = beta-D-fructose 6-phosphate [RHEA:11816]
  Location: Cytoplasm
  Evidence for the pathway: by sequence model
Member: Triosephosphate isomerase, gene tpiA (LGAS_1306), UniProt Q042F3, EC 5.3.1.1
  D-glyceraldehyde 3-phosphate = dihydroxyacetone phosphate [RHEA:18585]
  Location: Cytoplasm
  Evidence for the pathway: by sequence model

Pathway: gluconeogenesis (carbohydrate biosynthesis) in Lactobacillus gasseri (strain ATCC 33323 / DSM 20243 / BCRC 14619 / CIP 102991 / JCM 1131 / KCTC 3163 / NCIMB 11718 / NCTC 13722 / AM63).
